ZM 241385
Mus musculus, Comparative Toxicogenomics Database, MeSH C097270

Interactions in context:
- [Curcumin co-treated with Niacin co-treated with ZM 241385] inhibits the reaction [Rotenone results in increased expression of ACHE protein] (PMID 31820278)
- ZM 241385 inhibits the reaction [Rotenone results in increased expression of ACHE protein] (PMID 31820278)
- [Curcumin co-treated with Niacin co-treated with ZM 241385] inhibits the reaction [Rotenone results in increased expression of ADORA2A mRNA] (PMID 31820278)
- ZM 241385 inhibits the reaction [Rotenone results in increased expression of ADORA2A mRNA] (PMID 31820278)
- [Curcumin co-treated with Niacin co-treated with ZM 241385] inhibits the reaction [Rotenone results in increased expression of AGT protein] (PMID 31820278)
- ZM 241385 inhibits the reaction [Rotenone results in increased expression of AGT protein] (PMID 31820278)
- [Curcumin co-treated with Niacin co-treated with ZM 241385] inhibits the reaction [Rotenone results in increased activity of CASP3 protein] (PMID 31820278)
- ZM 241385 inhibits the reaction [Rotenone results in increased activity of CASP3 protein] (PMID 31820278)
- [Curcumin co-treated with Niacin co-treated with ZM 241385] inhibits the reaction [Rotenone results in increased expression of CRP protein] (PMID 31820278)
- ZM 241385 inhibits the reaction [Rotenone results in increased expression of CRP protein] (PMID 31820278)
- [Curcumin co-treated with Niacin co-treated with ZM 241385] inhibits the reaction [Rotenone results in increased expression of IL6 protein] (PMID 31820278)
- ZM 241385 inhibits the reaction [Rotenone results in increased expression of IL6 protein] (PMID 31820278)
- [Curcumin co-treated with Niacin co-treated with ZM 241385] inhibits the reaction [Rotenone results in increased expression of SNCA protein] (PMID 31820278)
- ZM 241385 inhibits the reaction [Rotenone results in increased expression of SNCA protein] (PMID 31820278)

Effects on cell and tissue processes:
- [Curcumin co-treated with Niacin co-treated with ZM 241385] inhibits the reaction [[Rotenone affects ATP metabolic process] which results in decreased abundance of Adenosine Triphosphate], in Brain (PMID 31820278)
- ZM 241385 inhibits the reaction [[Rotenone affects ATP metabolic process] which results in decreased abundance of Adenosine Triphosphate], in Brain (PMID 31820278)
- [Curcumin co-treated with Niacin co-treated with ZM 241385] inhibits the reaction [Rotenone results in increased cellular response to DNA damage stimulus], in Brain (PMID 31820278)
- ZM 241385 inhibits the reaction [Rotenone results in increased cellular response to DNA damage stimulus], in Brain (PMID 31820278)
- [Curcumin co-treated with Niacin co-treated with ZM 241385] inhibits the reaction [[Rotenone affects dopamine metabolic process] which results in decreased abundance of Dopamine], in Brain (PMID 31820278)
- ZM 241385 inhibits the reaction [[Rotenone affects dopamine metabolic process] which results in decreased abundance of Dopamine], in Brain (PMID 31820278)
- [Curcumin co-treated with Niacin co-treated with ZM 241385] inhibits the reaction [[Rotenone affects glutathione metabolic process] which results in decreased abundance of Glutathione], in Brain (PMID 31820278)
- ZM 241385 inhibits the reaction [[Rotenone affects glutathione metabolic process] which results in decreased abundance of Glutathione], in Brain (PMID 31820278)
- [Curcumin co-treated with Niacin co-treated with ZM 241385] inhibits the reaction [[Rotenone affects lipid catabolic process] which results in increased abundance of Malondialdehyde], in Brain (PMID 31820278)
- ZM 241385 inhibits the reaction [[Rotenone affects lipid catabolic process] which results in increased abundance of Malondialdehyde], in Brain (PMID 31820278)
- ZM 241385 inhibits the reaction [2-(4-(2-carboxyethyl)phenethylamino)-5'-N-ethylcarboxamidoadenosine inhibits the reaction [[lipopolysaccharide, Escherichia coli O111 B4 results in increased macrophage activation] which results in increased abundance of Nitrites]], in Monocytes, Cell Line (PMID 27188793)
- ZM 241385 inhibits the reaction [nimesulide inhibits the reaction [[lipopolysaccharide, Escherichia coli O111 B4 results in increased macrophage activation] which results in increased abundance of Nitrites]], in Monocytes, Cell Line (PMID 27188793)
- [Curcumin co-treated with Niacin co-treated with ZM 241385] inhibits the reaction [Rotenone affects motor behavior] (PMID 31820278)
- ZM 241385 inhibits the reaction [Rotenone affects motor behavior] (PMID 31820278)
- ZM 241385 inhibits the reaction [Adenosine-5'-(N-ethylcarboxamide) results in increased negative regulation of vasoconstriction], in Aorta (PMID 23152114)
- [Curcumin co-treated with Niacin co-treated with ZM 241385] inhibits the reaction [[Rotenone affects norepinephrine metabolic process] which results in decreased abundance of Norepinephrine], in Brain (PMID 31820278)
- ZM 241385 inhibits the reaction [[Rotenone affects norepinephrine metabolic process] which results in decreased abundance of Norepinephrine], in Brain (PMID 31820278)
- ZM 241385 inhibits the reaction [nimesulide inhibits the reaction [lipopolysaccharide, Escherichia coli O111 B4 results in increased prostaglandin biosynthetic process]], in Monocytes, Cell Line (PMID 27188793)
- [Curcumin co-treated with Niacin co-treated with ZM 241385] inhibits the reaction [[Rotenone affects serotonin metabolic process] which results in decreased abundance of Serotonin], in Brain (PMID 31820278)
- ZM 241385 inhibits the reaction [[Rotenone affects serotonin metabolic process] which results in decreased abundance of Serotonin], in Brain (PMID 31820278)
- [Curcumin co-treated with Niacin co-treated with ZM 241385] inhibits the reaction [Rotenone results in decreased superoxide dismutase activity], in Brain (PMID 31820278)
- ZM 241385 inhibits the reaction [Rotenone results in decreased superoxide dismutase activity], in Brain (PMID 31820278)
